MNXR204700: reaction in the MetaNetX namespace

Reaction: ubiquinol-10 (MNXM1108515) + Electron transfer flavoprotein oxidized (MNXM1563961) = ubiquinone-10 (MNXM1364539) + Electron transfer flavoprotein reduced (MNXM1563962)
Not balanced or not checked.
Compounds:
- ubiquinol-10 (MNXM1108515; chebi:64183), C59H92O4, charge 0, SMILES COC1=C(O)C(C)=C(C/C=C(\C)CC/C=C(\C)CC/C=C(\C)CC/C=C(\C)CC/C=C(\C)CC/C=C(\C)CC/C=C(\C)CC/C=C(\C)CC/C=C(\C)CCC=C(C)C)C(O)=C1OC
- Electron transfer flavoprotein oxidized (MNXM1563961; vmhM:etfox), H4*, charge 0, SMILES [H][*]([H])([H])[H]
- ubiquinone-10 (MNXM1364539; chebi:46245), C59H90O4, charge 0, SMILES COC1=C(OC)C(=O)C(C/C=C(\C)CC/C=C(\C)CC/C=C(\C)CC/C=C(\C)CC/C=C(\C)CC/C=C(\C)CC/C=C(\C)CC/C=C(\C)CC/C=C(\C)CCC=C(C)C)=C(C)C1=O
- Electron transfer flavoprotein reduced (MNXM1563962; vmhM:etfrd), H4*, charge 0, SMILES [H][*]([H])([H])[H]

The same reaction in each source database:
- VMH ETFQO: ubiquinone-10 + Electron transfer flavoprotein reduced => Ubiquinol-10 + Electron transfer flavoprotein oxidized
